A lipid-related gene of Danio rerio (LIPID MAPS Proteome Database).

Catalytic Activity: A very-long-chain acyl-CoA + malonyl-CoA = CoA + a very-long-chain 3-oxoacyl-CoA + CO(2).
Similarity: Belongs to the ELO family.
GO function: transferase activity (IEA)
GO process: fatty acid biosynthetic process (IEA)
GO component: integral component of membrane (IEA)
Domains: ELO family

The entry described above is elovl6l, ELOVL family member 6, elongation of long chain fatty acids like (Danio rerio).